Putative Transporters in Lactococcus lactis subsp. cremoris MG1363
Subsystem of iNF517, a genome-scale metabolic model of Lactococcus lactis subsp. cremoris MG1363. It holds 1 reaction and 1 gene.

reaction | equation | compartment | EC | gene rule | PMID
4-aminobutyrate/glutamate antiport | 4-Aminobutanoate [cytosol] + L-Glutamate [extracellular space] <=> 4-Aminobutanoate [extracellular space] + L-Glutamate [cytosol] | several | - | LLMG_RS05965 | -